RALBP1: innate immunity interactions
Curated in InnateDB. Organism: Homo sapiens.

RALBP1 physically interacts with TLR3 (physical interaction). anti tag coimmunoprecipitation, kidney cell line, PMID 16115877
TNFRSF1A interacts with RALBP1 (physical association). coimmunoprecipitation, kidney cell line, PMID 16115877; coimmunoprecipitation, PMID 15247912